Organism: Streptococcaceae
Source: RegPrecise 3
Regulator type: RNA regulatory element
Genomes: Streptococcus pyogenes M1 GAS (3 genes); Streptococcus pneumoniae TIGR4 (4 genes); Streptococcus agalactiae 2603V/R (4 genes); Streptococcus mutans UA159 (4 genes); Streptococcus uberis 0140J (4 genes); Lactococcus lactis subsp. cremoris SK11 (2 genes); Lactococcus lactis subsp. lactis Il1403 (1 genes); Streptococcus thermophilus CNRZ1066 (3 genes); Streptococcus mitis B6 (4 genes); Streptococcus sanguinis SK36 (3 genes); Streptococcus suis 05ZYH33 (3 genes); Streptococcus gordonii str. Challis substr. CH1 (3 genes); Streptococcus dysgalactiae subsp. equisimilis GGS_124 (4 genes); Streptococcus equi subsp. zooepidemicus MGCS10565 (3 genes); Streptococcus gallolyticus UCN34 (4 genes)

Regulated gene orthologs, most conserved first:
- valS (Valyl-tRNA synthetase (EC 6.1.1.9)): 15 of 15 genomes (SPy1568, SP_0568, SAG0445, SMU.1770, SUB1342, LACR_2479, L0351, str0477, smi_0389, SSA_1819, SSU05_0459, SGO_0639, SDEG_1562, Sez_1482, GALLO_0528)
- SP_0567 (Shikimate kinase): 8 of 15 genomes (SPy1569, SP_0567, SAG0444, smi_0388, SSU05_0458, SDEG_1563, Sez_1483, GALLO_0527)
- SGO_0637 (Ribosomal-protein-serine acetyltransferase (EC 2.3.1.-)): 5 of 15 genomes (SPy1570, SAG0443, SGO_0637, SDEG_1564, GALLO_0526)
- SP_0565 (Conserved protein/domain typically associated with flavoprotein oxygenases, DIM6/NTAB family, putative): 4 of 15 genomes (SP_0565, str0474, smi_0386, GALLO_0525)
- rimL (Acetyltransferase (EC 2.3.1.-)): 4 of 15 genomes (SP_0566, str0476, smi_0387, SSA_1821)
- SSU05_0457 (Lactoylglutathione lyase and related lyases): 2 of 15 genomes (SSU05_0457, SDEG_1565)
- SMU.1773c (hypothetical protein): 1 of 15 genomes (SMU.1773c)

Regulog: T-box(Val) - Streptococcaceae
Biological process: Amino acid metabolism
Effector: Val-tRNA
Regulator family: RF00230
